Organism: Buchnera aphidicola subsp. Schizaphis graminum (strain Sg)

Member: Dihydrofolate synthase/folylpolyglutamate synthase, gene folC (BUsg_161), UniProt Q8K9X3, EC 6.3.2.12, 6.3.2.17
  7,8-dihydropteroate + L-glutamate + ATP = 7,8-dihydrofolate + ADP + phosphate + H(+) [RHEA:23584]
  (6S)-5,6,7,8-tetrahydrofolyl-(gamma-L-Glu)(n) + L-glutamate + ATP = (6S)-5,6,7,8-tetrahydrofolyl-(gamma-L-Glu)(n+1) + ADP + phosphate + H(+) [RHEA:10580]
  10-formyltetrahydrofolyl-(gamma-L-Glu)(n) + L-glutamate + ATP = 10-formyltetrahydrofolyl-(gamma-L-Glu)(n+1) + ADP + phosphate + H(+) [RHEA:51904]
  (6R)-5,10-methylenetetrahydrofolyl-(gamma-L-Glu)(n) + L-glutamate + ATP = (6R)-5,10-methylenetetrahydrofolyl-(gamma-L-Glu)(n+1) + ADP + phosphate + H(+) [RHEA:51912]
  Cofactors: Mg(2+)
  Function: Functions in two distinct reactions of the de novo folate biosynthetic pathway. Catalyzes the addition of a glutamate residue to dihydropteroate (7,8-dihydropteroate or H2Pte) to form dihydrofolate (7,8-dihydrofolate monoglutamate or H2Pte-Glu). Also catalyzes successive additions of L-glutamate to tetrahydrofolate or 10-formyltetrahydrofolate or 5,10-methylenetetrahydrofolate, leading to folylpolyglutamate derivatives.
  Evidence for the pathway: by similarity

Pathway: tetrahydrofolylpolyglutamate biosynthesis (cofactor biosynthesis) in Buchnera aphidicola subsp. Schizaphis graminum (strain Sg).
